Organism: Sinorhizobium medicae (strain WSM419) (Ensifer medicae)

Sub-pathway: phosphatidylethanolamine from CDP-diacylglycerol
Step 2 of 2: Phosphatidylserine decarboxylase proenzyme, gene psd (Smed_0723), UniProt A6U7E9, EC 4.1.1.65
  a 1,2-diacyl-sn-glycero-3-phospho-L-serine + H(+) = a 1,2-diacyl-sn-glycero-3-phosphoethanolamine + CO2 [RHEA:20828]
  Cofactors: pyruvate
  Location: Cell membrane; Peripheral membrane protein
  Function: Catalyzes the formation of phosphatidylethanolamine (PtdEtn) from phosphatidylserine (PtdSer).
  Evidence for the pathway: by sequence model

Pathway: phosphatidylethanolamine biosynthesis (phospholipid metabolism) in Sinorhizobium medicae (strain WSM419) (Ensifer medicae).
